RAC1
Organism: Homo sapiens

Complexes listed under this subunit:
1. NCF2, RAC1 [PDB; PDB:1e96]
2. RAC1, PKN1 [PDB; PDB:2rmk]
3. RAC1, PLCB2 [PDB; PDB:2fju]
4. RAC1, CYRIB [PDB; PDB:7ajk]
5. RAC1, HACE1 [PDB; PDB:8q0n]
6. VAV1 x2, RAC1 x2 [PDB; PDB:3bji]
7. ARHGDIA x2, RAC1 x2 [PDB; PDB:1hh4]
8. TRIO, RAC1 [PDB; PDB:2nz8, PDB:7sj4]
9. RAC1 x2, ARHGEF28 x2 [PDB; PDB:6bc1]
10. RAC1 x2, DOCK2 x2 [PDB; PDB:2yin, PDB:3b13]
11. RAC1 x4, PREX1 x4 [PDB; PDB:5fi0, PDB:4yon]
12. RAC1 x2, ELMO1 x2, DOCK2 x2 [PDB; PDB:6tgc]
13. PLXNB1 x3, RAC1 x3 [PDB; PDB:3sua, PDB:3su8]
14. CYBB, CYBA, NCF1, NCF2, RAC1 [PDB; PDB:8wej]
15. RAC1 x2, RHOG, ELMO1 x2, DOCK5 x2 [PDB; PDB:8zj2]
16. ARFIP2 x2, RAC1 [PDB; PDB:1i4t, PDB:1i4d, PDB:1i4l]
17. RAC1 x2, CYFIP1, BRK1, WASF1, ABI2, NCKAP1 [PDB; PDB:7use, PDB:7usd]
18. NCKAP1-WASF3-RAC1 complex: RAC1, WASF3, NCKAP1 [CORUM; PMID 27432794]
19. Phagocyte NADPH oxidase complex: CYBB, NCF1, NCF2, RAC1, NCF4 [SIGNOR]
20. Dvl2-Rac complex: DVL1, DVL2, RAC3, RAC1, DVL3 [Compleat; PMID 15262978]
21. APC-IQGAP1-Rac1 complex: APC, IQGAP1, RAC1 [CORUM, Compleat; PMID 15572129]
22. ELMO1-DOCK1-RAC1 complex: RAC1, DOCK1, ELMO1 [CORUM, Compleat; PMID 12134158]
23. Ccd1-Dvl2-Rac complex: DVL1, DVL2, RAC3, RAC1, DIXDC1, DVL3 [Compleat; PMID 15262978]
24. RAC1 x2 [PDB; PDB:4gzm, PDB:4gzl, PDB:5n6o, PDB:2p2l, PDB:1ryh, PDB:1ryf, PDB:3th5, PDB:3sbd]
25. RAC1 x2, ELMO1 x2, DOCK5 x2 [PDB; PDB:8zjk, PDB:8zji, PDB:8zjj, PDB:8zjm, PDB:7dpa, PDB:8zjl]
26. KALRN, RAC1 [PDB; PDB:5qqk, PDB:5qqg, PDB:5qqm, PDB:5qu9, PDB:5qqj, PDB:5qqi, PDB:5qql, PDB:5qqh]
27. Wave-2 complex (Rac-activated): RAC3, RAC1, CYFIP1, ABI1, CYFIP2, ABI2, NCKAP1, WASF2 [Compleat; PMID 14765121]
28. Phagocyte NADPH oxidase complex, RAC1 variant: CYBB, CYBA, NCF1, NCF2, RAC1, NCF4 [ComplexPortal; PMID 16326715, 14755292, 27048830, 24598074; PDB:1OEY, PDB:1w70, PDB:1E96, PDB:1wlp]